Organism: Escherichia coli K-12 MG1655
Location: Cell inner membrane; Multi-pass membrane protein
General function: Involved in transporter activity
Specific function: Part of the binding-protein-dependent transport system for citrate-dependent Fe(3+). Probably responsible for the translocation of the substrate across the membrane

Metabolites:
Adenosine triphosphate; ADP; Citric acid; Fe(III)dicitrate; Fe3+; Hydrogen ion; Phosphate; Water

Gene Ontology:
Component: cell part; membrane
Function: transporter activity
Process: establishment of localization; transport

References:
PMID 9278503, PMID 7610040, PMID 15919996, PMID 16738553, PMID 2651410

Protein: Fe(3+) dicitrate transport system permease protein fecC (fecC, b4289, UniProt P15030); also called Iron(III) dicitrate transport system permease protein fecC